PITPNM3, PITPNM family member 3 (Homo sapiens)
==============================================

Lipid-related gene in the LIPID MAPS Proteome Database (LMP001245). Gene ID 83394. UniProt Q9BZ71, A1A5C9.

Synonyms: ACKR6; CORD5; NIR1; RDGBA3
Map Location: 17p13
Summary: This gene encodes a member of a family of membrane-associated phosphatidylinositol transfer domain-containing proteins. The calcium-binding protein has phosphatidylinositol (PI) transfer activity and interacts with the protein tyrosine kinase PTK2B (also known as PYK2). The protein is homologous to a Drosophila protein that is implicated in the visual transduction pathway in flies. Mutations in this gene result in autosomal dominant cone dystrophy. Multiple transcript variants encoding different isoforms have been found for this gene.[provided by RefSeq, Sep 2009]
Disease: Cone-rod dystrophy 5 (CORD5) [MIM
Function: Catalyzes the transfer of phosphatidylinositol and phosphatidylcholine between membranes (in vitro) (By similarity). Binds calcium ions.
Similarity: Belongs to the PtdIns transfer protein family. PI transfer class IIA subfamily.
Similarity: Contains 1 DDHD domain. {ECO
Subcellular Location: Endomembrane system ; Peripheral membrane protein .
Subunit: Interacts with PTK2B via its C-terminus.
Tissue Specificity: Detected in brain and spleen, and at low levels in ovary.
GO function: calcium ion binding (TAS); lipid binding (IEA); phosphatidylinositol transporter activity (TAS); receptor tyrosine kinase binding (TAS)
GO process: phosphatidylinositol metabolic process (TAS); phospholipid transport (TAS)
GO component: integral component of membrane (TAS); intracellular (IEA)
Domains: DDHD; HAD-like domain; LNS2, Lipin/Ned1/Smp2; Phosphatidylinositol transfer protein